# 3alpha,7alpha,12alpha-Trihydroxy-5beta-cholestan-26-al + Oxygen + 2 H+ + 2 Reduced adrenal ferredoxin <=> 3alpha,7alpha,12alpha-Trihydroxy-5beta-cholestanoate + H2O + 2 Oxidized adrenal ferredoxin
KEGG reaction R08761

Equation
3alpha,7alpha,12alpha-Trihydroxy-5beta-cholestan-26-al + Oxygen + 2 H+ + 2 Reduced adrenal ferredoxin <=> 3alpha,7alpha,12alpha-Trihydroxy-5beta-cholestanoate + H2O + 2 Oxidized adrenal ferredoxin

Compounds
  H2O (C00001, H2O)
  Oxygen (C00007, O2)
  H+ (C00080, H)
  Reduced adrenal ferredoxin (C00662)
  Oxidized adrenal ferredoxin (C00667)
  3alpha,7alpha,12alpha-Trihydroxy-5beta-cholestan-26-al (C01301, C27H46O4)
  3alpha,7alpha,12alpha-Trihydroxy-5beta-cholestanoate (C04722, C27H46O5)

Substrate-product pairs
  3alpha,7alpha,12alpha-Trihydroxy-5beta-cholestan-26-al / 3alpha,7alpha,12alpha-Trihydroxy-5beta-cholestanoate (RC00242)

Pathways
  Primary bile acid biosynthesis (map00120)
  Metabolic pathways (map01100)

Modules
  Bile acid biosynthesis, cholesterol => cholate/chenodeoxycholate (M00104)

Enzymes
  cholestanetriol 26-monooxygenase (EC 1.14.15.15)

Orthologs
  cholestanetriol 26-monooxygenase (CYP27A1, K00488): human CYP27A1

Cross-references
  RHEA: 34630
